CTP-dependent diacylglycerol kinase 1 (DGK1, YOR311C, UniProt Q12382); also called Diglyceride kinase 1, DAG kinase 1, High-copy suppressor of SLY1 defect protein 1

Organism: Saccharomyces cerevisiae S288C
EC: 2.7.1.174
Location: Endoplasmic reticulum membrane; Multi-pass membrane protein. Golgi apparatus membrane; Multi-pass membrane protein. Nucleus membrane; Multi-pass membrane protein
General function: Involved in transferase activity, transferring phosphorus-containing groups
Specific function: Involved in pre-tRNA splicing. CTP- dependent diacylglycerol kinase that catalyzes the phosphorylation of diacylglycerol (DAG) to phosphatidate (PA). Controls phosphatidate levels at the nuclear envelope. Counteracts the activity of PAH1/SMP2. Involved in the resistance to nickel chloride and nalidixic acid. May be involved in vesicle trafficking between the endoplasmic reticulum and the Golgi apparatus

Pathways
Glycerophospholipid metabolism (PW002493); Triacylglycerol metabolism (PW002695); Triacylglycerol metabolism TG(10:0/10:0/10:0) (PW007514); Triacylglycerol metabolism TG(10:0/10:0/12:0) (PW007575); Triacylglycerol metabolism TG(10:0/10:0/14:0) (PW007576); Glycerophospholipid metabolism (ec00564)

Reactions
DG(10:0/10:0/0:0) + Cytidine triphosphate => PA(10:0/10:0) + hydron + CDP
DG(10:0/12:0/0:0) + Cytidine triphosphate => PA(10:0/12:0) + hydron + CDP
DG(10:0/14:0/0:0) + Cytidine triphosphate => PA(10:0/14:0) + hydron + CDP
DG(10:0/14:1(9Z)/0:0) + Cytidine triphosphate => PA(10:0/14:1(9Z)) + hydron + CDP

Metabolites
CDP; Cytidine triphosphate; hydron; DG(16:0/16:0/0:0); PA(16:0/16:0); DG(14:0/14:0/0:0)

Gene Ontology
Component: cell part; membrane
Function: transferase activity; transferase activity, transferring phosphorus-containing groups; catalytic activity

References
PMID 8896266, PMID 9169874, PMID 10407277, PMID 11481671, PMID 14562095, PMID 14562106, PMID 16847258, PMID 18458075, PMID 18458076